Transcription factor: FOXN3 (forkhead box N3)
Species: Homo sapiens
Database: CollecTRI
Content: signed transcription factor to target gene interactions collected from curated and text-mined resources

Repressed targets (1):
- PIM2 (Pim-2 proto-oncogene, serine/threonine kinase): SIGNOR; PMID 24403608
